resacetophenone
Homo sapiens, Comparative Toxicogenomics Database, MeSH C412963

Resacetophenone analog results in decreased expression of mRNA:
- PTGS2 (PMID 10920275)

Resacetophenone results in decreased expression of mRNA:
- PTGS2 (PMID 10920275)
